MNXR201508: reaction in the MetaNetX namespace

Reaction: S-adenosyl-L-homocysteine + 1,2-di-(9Z,12Z,15Z-octadecatrienoyl)-sn-glycero-3-phospho-N,N-dimethylethanolamine + H(+) = S-adenosyl-L-methionine + 1,2-di-(9Z,12Z,15Z-octadecatrienoyl)-sn-glycero-3-phospho-N-methylethanolamine
Mass and charge balanced.
Compounds:
- S-adenosyl-L-homocysteine (MNXM1102167; chebi:57856), C14H20N6O5S, charge 0, SMILES NC1=NC=NC2=C1N=CN2[C@@H]1O[C@H](CSCC[C@H]([NH3+])C(=O)[O-])[C@@H](O)[C@H]1O
- 1,2-di-(9Z,12Z,15Z-octadecatrienoyl)-sn-glycero-3-phospho-N,N-dimethylethanolamine (MNXM1376843; chebi:189860), C43H74NO8P, charge 0, SMILES CC/C=C\C/C=C\C/C=C\CCCCCCCC(=O)OC[C@H](COP(=O)([O-])OCC[NH+](C)C)OC(=O)CCCCCCC/C=C\C/C=C\C/C=C\CC
- H(+) (MNXM1; mnx:PROTON), H, charge 1, SMILES [H+]
- S-adenosyl-L-methionine (MNXM1363767; chebi:59789), C15H23N6O5S, charge 1, SMILES C[S+](CC[C@H]([NH3+])C(=O)[O-])C[C@H]1O[C@@H](N2C=NC3=C2N=CN=C3N)[C@H](O)[C@@H]1O
- 1,2-di-(9Z,12Z,15Z-octadecatrienoyl)-sn-glycero-3-phospho-N-methylethanolamine (MNXM1376842; chebi:189859), C42H72NO8P, charge 0, SMILES CC/C=C\C/C=C\C/C=C\CCCCCCCC(=O)OC[C@H](COP(=O)([O-])OCC[NH2+]C)OC(=O)CCCCCCC/C=C\C/C=C\C/C=C\CC

The same reaction in each source database:
- Rhea 70755: 1,2-di-(9Z,12Z,15Z-octadecatrienoyl)-sn-glycero-3-phospho-N-methylethanolamine + S-adenosyl-L-methionine = 1,2-di-(9Z,12Z,15Z-octadecatrienoyl)-sn-glycero-3-phospho-N,N-dimethylethanolamine + S-adenosyl-L-homocysteine + H(+)
